STAP2: pathway-derived functional interactions
Reactome functional interaction network. Organism: Homo sapiens.

- STAP2 is functionally linked, without direction, to [same complex, shared input] PTK6, STAT3.
- STAP2 is inhibited by (-) [inhibition] HMOX1.